MNXR184468: N-acetyllactosaminide alpha-2,3-sialyltransferase

Reaction: CMP (MNXM1103302) + H(+) (MNXM1) + a {beta-D-Gal-(1->4)-beta-D-GlcNAc-(1->2)-[beta-D-Gal-(1->4)-beta-D-GlcNAc-(1->4)]-alpha-D-Man-(1->3)-[alpha-D-Sial-(2->3)-beta-D-Gal-(1->4)-beta-D-GlcNAc-(1->2)-[beta-D-Gal-(1->4)-beta-D-GlcNAc-(1->6)]-alpha-D-Man-(1->6)]-beta-D-Man-(1->4)-beta-D-GlcNAc-(1->4)-beta-D-GlcNAc}-N-Asn-[protein] (MNXM743730) = CMP-N-acetyl-beta-neuraminate (MNXM1103953) + a {beta-D-Gal-(1->4)-beta-D-GlcNAc-(1->2)-[beta-D-Gal-(1->4)-beta-D-GlcNAc-(1->4)]-alpha-D-Man-(1->3)-[beta-D-Gal-(1->4)-beta-D-GlcNAc-(1->2)-[beta-D-Gal-(1->4)-beta-D-GlcNAc-(1->6)]-alpha-D-Man-(1->6)]-beta-D-Man-(1->4)-beta-D-GlcNAc-(1->4)-beta-D-GlcNAc}-N-Asn-[protein] (MNXM743887)
Mass and charge balanced.
Compounds:
- CMP (MNXM1103302; chebi:60377), C9H12N3O8P, charge -2, SMILES NC1=NC(=O)N([C@@H]2O[C@H](COP(=O)([O-])[O-])[C@@H](O)[C@H]2O)C=C1
- H(+) (MNXM1; mnx:PROTON), H, charge 1, SMILES [H+]
- a {beta-D-Gal-(1->4)-beta-D-GlcNAc-(1->2)-[beta-D-Gal-(1->4)-beta-D-GlcNAc-(1->4)]-alpha-D-Man-(1->3)-[alpha-D-Sial-(2->3)-beta-D-Gal-(1->4)-beta-D-GlcNAc-(1->2)-[beta-D-Gal-(1->4)-beta-D-GlcNAc-(1->6)]-alpha-D-Man-(1->6)]-beta-D-Man-(1->4)-beta-D-GlcNAc-(1->4)-beta-D-GlcNAc}-N-Asn-[protein] (MNXM743730; metacycM:13-Sial-Gal-N-glycans), C105H170N9O75*2, charge -1, SMILES [*]N[C@@H](CC(=O)N[C@@H]1O[C@H](CO)[C@@H](O[C@@H]2O[C@H](CO)[C@@H](O[C@@H]3O[C@H](CO[C@H]4O[C@H](CO[C@H]5O[C@H](CO)[C@@H](O[C@@H]6O[C@H](CO)[C@H](O)[C@H](O)[C@H]6O)[C@H](O)[C@H]5NC(C)=O)[C@@H](O)[C@H](O)[C@@H]4O[C@H]4O[C@H](CO)[C@@H](O[C@@H]5O[C@H](CO)[C@H](O)[C@H](O[C@]6(C(=O)[O-])C[C@H](O)[C@@H](NC(C)=O)[C@H]([C@H](O)[C@H](O)CO)O6)[C@H]5O)[C@H](O)[C@H]4NC(C)=O)[C@@H](O)[C@H](O[C@H]4O[C@H](CO)[C@@H](O[C@H]5O[C@H](CO)[C@@H](O[C@@H]6O[C@H](CO)[C@H](O)[C@H](O)[C@H]6O)[C@H](O)[C@H]5NC(C)=O)[C@H](O)[C@@H]4O[C@@H]4O[C@H](CO)[C@@H](O[C@@H]5O[C@H](CO)[C@H](O)[C@H](O)[C@H]5O)[C@H](O)[C@H]4NC(C)=O)[C@@H]3O)[C@H](O)[C@H]2NC(C)=O)[C@H](O)[C@H]1NC(C)=O)C([*])=O
- CMP-N-acetyl-beta-neuraminate (MNXM1103953; chebi:57812), C20H29N4O16P, charge -2, SMILES CC(=O)N[C@H]1[C@H]([C@H](O)[C@H](O)CO)O[C@](OP(=O)([O-])OC[C@H]2O[C@@H](N3C=CC(N)=NC3=O)[C@H](O)[C@@H]2O)(C(=O)[O-])C[C@@H]1O
- a {beta-D-Gal-(1->4)-beta-D-GlcNAc-(1->2)-[beta-D-Gal-(1->4)-beta-D-GlcNAc-(1->4)]-alpha-D-Man-(1->3)-[beta-D-Gal-(1->4)-beta-D-GlcNAc-(1->2)-[beta-D-Gal-(1->4)-beta-D-GlcNAc-(1->6)]-alpha-D-Man-(1->6)]-beta-D-Man-(1->4)-beta-D-GlcNAc-(1->4)-beta-D-GlcNAc}-N-Asn-[protein] (MNXM743887; metacycM:Galactosylated-N-Glycan), C94H154N8O67*2, charge 0, SMILES [*]N[C@@H](CC(=O)N[C@@H]1O[C@H](CO)[C@@H](O[C@@H]2O[C@H](CO)[C@@H](O[C@@H]3O[C@H](CO[C@H]4O[C@H](CO[C@H]5O[C@H](CO)[C@@H](O[C@@H]6O[C@H](CO)[C@H](O)[C@H](O)[C@H]6O)[C@H](O)[C@H]5NC(C)=O)[C@@H](O)[C@H](O)[C@@H]4O[C@H]4O[C@H](CO)[C@@H](O[C@@H]5O[C@H](CO)[C@H](O)[C@H](O)[C@H]5O)[C@H](O)[C@H]4NC(C)=O)[C@@H](O)[C@H](O[C@H]4O[C@H](CO)[C@@H](O[C@H]5O[C@H](CO)[C@@H](O[C@@H]6O[C@H](CO)[C@H](O)[C@H](O)[C@H]6O)[C@H](O)[C@H]5NC(C)=O)[C@H](O)[C@@H]4O[C@@H]4O[C@H](CO)[C@@H](O[C@@H]5O[C@H](CO)[C@H](O)[C@H](O)[C@H]5O)[C@H](O)[C@H]4NC(C)=O)[C@@H]3O)[C@H](O)[C@H]2NC(C)=O)[C@H](O)[C@H]1NC(C)=O)C([*])=O
EC numbers: 2.4.3.6 (N-acetyllactosaminide alpha-2,3-sialyltransferase)

The same reaction in each source database:
- MetaCyc RXN-19002: CMP-N-acetyl-beta-neuraminate + a {beta-D-Gal-(1->4)-beta-D-GlcNAc-(1->2)-[beta-D-Gal-(1->4)-beta-D-GlcNAc-(1->4)]-alpha-D-Man-(1->3)-[beta-D-Gal-(1->4)-beta-D-GlcNAc-(1->2)-[beta-D-Gal-(1->4)-beta-D-GlcNAc-(1->6)]-alpha-D-Man-(1->6)]-beta-D-Man-(1->4)-beta-D-GlcNAc-(1->4)-beta-D-GlcNAc}-N-Asn-[protein] => a {beta-D-Gal-(1->4)-beta-D-GlcNAc-(1->2)-[beta-D-Gal-(1->4)-beta-D-GlcNAc-(1->4)]-alpha-D-Man-(1->3)-[alpha-D-Sial-(2->3)-beta-D-Gal-(1->4)-beta-D-GlcNAc-(1->2)-[beta-D-Gal-(1->4)-beta-D-GlcNAc-(1->6)]-alpha-D-Man-(1->6)]-beta-D-Man-(1->4)-beta-D-GlcNAc-(1->4)-beta-D-GlcNAc}-N-Asn-[protein] + CMP + H+
- ModelSEED rxn42180: CMP-N-acetylneuraminate + Galactosylated-N-Glycan = CMP + H+ + 13-Sial-Gal-N-glycans
